TXN (thioredoxin)
Signalling relations curated in SPIKE. Organism: Homo sapiens.

- Member of: APE1-TRX (complex)
- Upstream: GABPA activates (+) TXN [Kong 2009, PMID 19114066]
- Upstream: APEX1 activates (+) the regulation of NFkB by TXN by mrna stability, acting on TXN [Ando 2008, PMID 18586825]
- Upstream: NFE2L2 regulates (effect not stated) TXN by transcription regulation [Tanito 2005, PMID 15728556]
- Downstream: TXN activates (+) NFkB, acting on NFKB1 [Yuan 2009, PMID 18786561]
- Downstream: TXN inhibits (-) MAP3K5 by physical interaction [Fujino 2007, PMID 17724081]
- Downstream: TXN activates (+) SP1 [Lukosz 2009, PMID 19737086]
- Downstream: TXN activates (+) ESR1 [Lukosz 2009, PMID 19737086]
- Downstream: TXN activates (+) NR3C1 [Lukosz 2009, PMID 19737086]
- Downstream: TXN activates (+) HIF-1, acting on ARNT [Lukosz 2009, PMID 19737086]
- Interacts with: EGFR (Y2H) [PMID 17145710]; GAPDH (Y2H) [PMID 17145710, 17353931]; PSPH (Y2H) [PMID 17145710]; COPS5 (Y2H) [PMID 17145710]; FAM107A (Y2H) [PMID 17145710]; PRDX1 [PMID 17557078]; HLA-B (Y2H) [PMID 17145710]; VHL (Y2H) [PMID 17145710, 17353931]; APEX1 [PMID 9108029]; YWHAZ [PMID 15161933]; TRAF6 (Y2H) [PMID 17145710]; EIPR1 (Y2H) [PMID 17145710]; TMBIM4 (Y2H) [PMID 17145710]; EIF1B (Y2H) [PMID 17145710]; CD40 (Y2H) [PMID 17145710, 17353931]; HMGB1 [PMID 18996119]; PRDX2 [PMID 17557078]; EPB41 (Y2H) [PMID 17145710]; FBXO11 (Y2H) [PMID 17145710]; PINX1 (IP) [PMID 17353931]